Automatic matches of the figure's words to Homo sapiens gene names (unchecked): ANGPT2, VPS51, ANGPT1, TM7SF2, TEK, TWIST1, DEPP1, GOPC

Caption: Vascular permeability in the lung can be controlled by Twist1-Tie2 signaling depending on the Ang1/Ang2 ratio. In physiological conditions where the ratio of Ang1 and Ang2 is in favor of Ang1, knockdown of Twist1, which decreases the expression of Tie2, increases vascular permeability in the lung. However, during a pathological condition such as endotoxin-induced lung injury, in which Ang2 is upregulated [,,], knockdown of Twist1 fails to increase vascular permeability, rather reverses the increase of vascular leakage in the lungs.
Paper: Twist1 Controls Lung Vascular Permeability and Endotoxin-Induced Pulmonary Edema by Altering Tie2 Expression . Tadanori Mammoto, et al. PLoS One. 2013;8(9):e73407. PMC3759405, F7
Pathway figure: Twist1 Controls Lung Vascular Permeability and Endotoxin-Induced Pulmonary Edema by Altering Tie2 Expression
